Histamine metabolism in ommatidia (Dmel)
Organism: Drosophila melanogaster
Type: Gene Ontology causal activity model
Gene products: CarT, Hdc, HisT, comt, e, lovit, t, tadr

Steps, upstream to downstream:
1. L-histidine transmembrane transporter activity, enabled by tadr [direct assay: PMID 35229720]
   L-histidine zwitterion (located in extracellular region) => L-histidine zwitterion (located in cytosol) [PMID 35229720]
   occurs in: plasma membrane (part of eye photoreceptor cell) [PMID 35229720]
   part of: histidine transport [PMID 35229720]

2. protein-membrane adaptor activity, enabled by comt [mutant phenotype: PMID 39242788]
   occurs in: presynaptic cytosol (part of eye photoreceptor cell) [PMID 25953899]
   part of: neurotransmitter secretion [PMID 10798391]
   is constitutively upstream of step 3 (Hdc histidine decarboxylase activity) [mutant phenotype: PMID 39242788]

3. histidine decarboxylase activity, enabled by Hdc [mutant phenotype: PMID 8096176]
   L-histidine zwitterion (located in cytosol) => histaminium (located in cytosol) [PMID 8096176]
   occurs in: extrinsic component of synaptic vesicle membrane (part of eye photoreceptor cell) [PMID 39242788]
   part of: histamine biosynthetic process [PMID 39242788]

4. beta-alanyl amine synthase activity, enabled by e [direct assay: PMID 12900414]
   histaminium (located in cytosol) => carcininium (located in cytosol) [PMID 12900414]
   occurs in: cytoplasm (part of adult lamina epithelial glial cell) [PMID 19715698]
   part of: histamine metabolic process [PMID 12486147]

5. carcinine transmembrane transporter activity, enabled by protein [author statement without traceable support: PMID 38674034]
   carcininium (located in cytosol) => carcininium (located in extracellular region) [PMID 38674034]
   occurs in: plasma membrane (part of adult lamina epithelial glial cell) [PMID 38674034]
   part of: primary amine secretion [PMID 38674034]

6. carcinine transmembrane transporter activity, enabled by CarT [direct assay: PMID 26713872]
   carcininium (located in extracellular region) => carcininium (located in cytosol) [PMID 26713872]
   occurs in: plasma membrane (part of eye photoreceptor cell) [PMID 26653853]
   part of: carcinine import across plasma membrane [PMID 26713872]

7. beta-alanyl-histamine hydrolase activity, enabled by t [direct assay: PMID 16299587]
   carcininium (located in cytosol) => histaminium (located in cytosol) [PMID 16299587]
   occurs in: cytosol (part of eye photoreceptor cell) [PMID 17154266]
   part of: histamine biosynthetic process [PMID 16299587]

8. histamine transmembrane transporter activity, enabled by HisT [direct assay: PMID 36288320]
   histaminium (located in extracellular region) => histaminium (located in cytosol) [PMID 36288320]
   occurs in: plasma membrane (part of adult lamina epithelial glial cell) [PMID 36288320]
   part of: histamine uptake [PMID 36288320]

9. histamine transmembrane transporter activity, enabled by lovit [author statement without traceable support: PMID 31042461]
   histaminium (located in cytosol) => histaminium (located in synaptic vesicle lumen) [PMID 31042461]
   occurs in: synaptic vesicle (part of eye photoreceptor cell) [PMID 31042461]
   part of: histamine transport [PMID 31042461]